Reaction: L-Lactate + 2 Hexacyanoferrate(III) <-> Pyruvate + 2 Hexacyanoferrate(II) (SABIO-RK)

Saccharomyces cerevisiae: L-lactate dehydrogenase (cytochrome) (EC 1.1.2.3), CYB2 (P00175). Source: Kinetic and Crystallographic Studies on the Active Site Arg289Lys Mutant of Flavocytochrome b2 (Yeast L-Lactate Dehydrogenase) (PMID 10727218).
  - L-Lactate + Hexacyanoferrate(III) => Hexacyanoferrate(II) + Pyruvate
  - Hexacyanoferrate(III) + L-Lactate => Pyruvate + Hexacyanoferrate(II)
  - Hexacyanoferrate(III) + L-Lactate => Hexacyanoferrate(II) + Pyruvate; inhibited by Sulfite
  - L-Lactate + Hexacyanoferrate(III) => Pyruvate + Hexacyanoferrate(II); inhibited by D-Lactate
  - Hexacyanoferrate(III) + L-Lactate => Hexacyanoferrate(II) + Pyruvate; inhibited by (S)-Mandelate
  - Hexacyanoferrate(III) + L-Lactate => Hexacyanoferrate(II) + Pyruvate; inhibited by Oxalate
  values for mutant R289K, pH 7.0, 30.0 °C: Km(L-Lactate) 0.0032 M, Km(L-Lactate) 0.0043 M, kcat(L-Lactate) 20.6 s^-1, kcat(L-Lactate) 4.7 s^-1, kcat/Km(L-Lactate) 6400 M^-1 s^-1, kcat/Km(L-Lactate) 1100 M^-1 s^-1
Saccharomyces cerevisiae: L-lactate dehydrogenase (cytochrome) (EC 1.1.2.3), CYB2 (P00175). Source: Molecular interpretation of inhibition by excess substrate in flavocytochrome b2: a study with wild-type and Y143F mutant enzymes (PMID 9188712).
  - L-Lactate + Hexacyanoferrate(III) => Pyruvate + Hexacyanoferrate(II); rate law Michaelis-Menten; recombinant; pH 7, 5 °C; kcat/Km(L-Lactate) 1.63e+05 ± 4000 M^-1 s^-1, concentration(L-Lactate) 0 to 0.025 M, Km(L-Lactate) 0.00062 ± 1e-05 M, concentration(Hexacyanoferrate(III)) 0.001 M, kcat 101 ± 1 s^-1
  - L-Lactate + Hexacyanoferrate(III) => Pyruvate + Hexacyanoferrate(II); rate law Michaelis-Menten; recombinant; pH 7, 5 °C; concentration(L-Lactate) 0 to 0.025 M, kcat 25 ± 1 s^-1, kcat/Km(L-Lactate) 5.9e+04 ± 4000 M^-1 s^-1, Km(L-Lactate) 0.00042 ± 1e-05 M, concentration(Hexacyanoferrate(III)) 0.001 M
  - L-Lactate + Hexacyanoferrate(III) => Hexacyanoferrate(II) + Pyruvate; rate law Michaelis-Menten; recombinant; pH 7, 5 °C; Km(L-Lactate) 7e-05 ± 2e-05 M, concentration(L-Lactate) 0.01 M
  - Hexacyanoferrate(III) + L-Lactate => Pyruvate + Hexacyanoferrate(II)
  - Hexacyanoferrate(III) + L-Lactate => Pyruvate + Hexacyanoferrate(II); rate law Michaelis-Menten; recombinant; pH 7, 5 °C; Km(L-Lactate) 0 to 0.0001 M, concentration(L-Lactate) 0.01 M
  - L-Lactate + Hexacyanoferrate(III) => Pyruvate + Hexacyanoferrate(II)
  - Hexacyanoferrate(III) + L-Lactate => Hexacyanoferrate(II) + Pyruvate; rate law Michaelis-Menten; recombinant; pH 7, 30 °C; Km(L-Lactate) 0 to 0.0001 M, concentration(L-Lactate) 0.01 M
  - Hexacyanoferrate(III) + L-Lactate => Hexacyanoferrate(II) + Pyruvate
  - Hexacyanoferrate(III) + L-Lactate => Hexacyanoferrate(II) + Pyruvate; rate law Michaelis-Menten; recombinant; pH 7, 30 °C; concentration(L-Lactate) 0.01 M, Km(L-Lactate) 0.001 ± 0.0001 M
  - L-Lactate + Hexacyanoferrate(III) => Hexacyanoferrate(II) + Pyruvate
  - L-Lactate + Hexacyanoferrate(III) => Pyruvate + Hexacyanoferrate(II); rate law Michaelis-Menten; recombinant; pH 7, 30 °C; kcat/Km(L-Lactate) 7.27e+05 ± 2.96e+05 M^-1 s^-1, concentration(Hexacyanoferrate(III)) 0.001 M, kcat 218 ± 9 s^-1, Km(L-Lactate) 0.0003 ± 0.00011 M, concentration(L-Lactate) 0 to 0.025 M
  - L-Lactate + Hexacyanoferrate(III) => Hexacyanoferrate(II) + Pyruvate; rate law Michaelis-Menten; recombinant; pH 7, 30 °C; concentration(Hexacyanoferrate(III)) 0.001 M, kcat 47 ± 2 s^-1, concentration(L-Lactate) 0 to 0.025 M, kcat/Km(L-Lactate) 7.7e+04 ± 1.1e+04 M^-1 s^-1, Km(L-Lactate) 0.00061 ± 0.00016 M
  - Hexacyanoferrate(III) + L-Lactate => Hexacyanoferrate(II) + Pyruvate; rate law Substrate inhibition; recombinant; pH 7, 5 °C; concentration(L-Lactate) 0 to 0.6 M, Ki(L-Lactate) 0.347 ± 0.003 M, concentration(Hexacyanoferrate(III)) 0.001 M
  - L-Lactate + Hexacyanoferrate(III) => Hexacyanoferrate(II) + Pyruvate; rate law Michaelis-Menten; recombinant; pH 7, 30 °C; kcat 270 ± 30 s^-1, concentration(L-Lactate) 0 to 0.025 M, Km(L-Lactate) 0.00049 ± 0.0001 M, kcat/Km(L-Lactate) 5.51e+05 ± 1.74e+05 M^-1 s^-1, concentration(Hexacyanoferrate(III)) 0.001 M